ginsenoside degradation I

Source: MetaCyc pathway diagram

Processes:
1. H2O + ginsenoside Rb1 => D-glucopyranose + gypenoside XVII
   catalysed by: G2/3; BgpA (inhibited by Hg2+)
2. H2O + gypenoside XVII => ginsenoside F2 + D-glucopyranose
   catalysed by: 20-O-β-D-(1→6)-glucose-hydrolyzing ginsenosidase
3. ginsenoside Rb1 + H2O => ginsenoside Rd + D-glucopyranose
   catalysed by: ginsenosidase type II; 20-O-multi-glycoside ginsenosidase (needs or is activated by Mg2+, Ca2+); 20-O-β-D-(1→6)-glucose-hydrolyzing ginsenosidase; ginsenoside Rb1 β- glucosidase
4. ginsenoside Rd + H2O => ginsenoside F2 + D-glucopyranose
   catalysed by: ginsenosidase type I; BgpA (inhibited by Hg2+); ginsenosidase type II; G2/3

Identifier: PWY-6411
